Tumor-associated angiogenesis is sustained through stromal microenvironment crosstalk
Anticancer Role of PPARγ Agonists in Hematological Malignancies Found in the Vasculature, Marrow, and Eyes. P. J. Simpson-Haidaris, et al. PPAR Res. 2010;2010:814609. PMC2829627, F2

Tumor-associated angiogenesis is sustained through stromal microenvironment crosstalk. Most tumors are associated with the activation of tumor-promoting innate immune responses involving neutrophils, macrophages, and NK cells. Specific (adaptive) antitumor immune responses involving T- or B-lymphocytes are less efficient in suppressing tumor growth. Increased formation of blood and lymphatic vessels in bone marrow and lymph nodes provide oxygen and nutrients to malignant cells. Stromal cells, including ECs, inflammatory cells, and fibroblasts/myofibroblasts, produce cytokines and growth factors that act in a paracrine fashion to promote malignant cell proliferation or survival. In turn, malignant cells produce angiogenic factors and express their cognate receptors establishing functional autocrine loops to perpetuate their survival including signaling through the VEGF pathway [–, ]. The secreted factors produced by and in response to those secreted by stromal and tumor cells include, but are not limited to VEGF, FGF-2, PDGF, IGF-1, HSF, TGF-α, TGF-β, TNF-α, IL-8, MCP-1/CCL2, MIF, IL-6, and IL-1 []. The potent vasoconstrictor peptide endothelin-1 has been implicated in the pathophysiology of atherosclerosis and its complications [], as well as tumor angiogenesis and lymphangiogenesis [, ]. Proteases important for invasion thorough the basement membrane and remodeling of the ECM, such as plasminogen [] and MMPs, including MMP-2 and MMP-9 [], and their inhibitors, PAI-1/2 and TIMPs, respectively, are produced by stromal and tumor cells. Downregulation of endogenous inhibitors of angiogenesis such as thrombospondin (TSP)-1 occurs in the stromal compartment as well to favor angiogenesis, cancer cell growth, and metastasis []. In recent years, it has been recognized that a better understanding of the tumor-stromal microenvironment crosstalk may lead to elucidation of new therapeutic strategies for cancer therapy [–].

Possible Homo sapiens genes, matched automatically to the figure's text: HGF, IGF1, MIF
